Organism: Nitratidesulfovibrio vulgaris (strain DSM 19637 / Miyazaki F) (Desulfovibrio vulgaris)

Member: Phosphatidylglycerol--prolipoprotein diacylglyceryl transferase, gene lgt (DvMF_2131), UniProt B8DQF5, EC 2.5.1.145
  L-cysteinyl-[prolipoprotein] + a 1,2-diacyl-sn-glycero-3-phospho-(1'-sn-glycerol) = an S-1,2-diacyl-sn-glyceryl-L-cysteinyl-[prolipoprotein] + sn-glycerol 1-phosphate + H(+) [RHEA:56712]
  Location: Cell inner membrane; Multi-pass membrane protein
  Function: Catalyzes the transfer of the diacylglyceryl group from phosphatidylglycerol to the sulfhydryl group of the N-terminal cysteine of a prolipoprotein, the first step in the formation of mature lipoproteins.
  Evidence for the pathway: by sequence model

Pathway: lipoprotein biosynthesis (diacylglyceryl transfer) (protein modification) in Nitratidesulfovibrio vulgaris (strain DSM 19637 / Miyazaki F) (Desulfovibrio vulgaris).
